A KEGG ortholog group

## Functional classification
* KEGG Orthology (KO) > Brite Hierarchies > Protein families: signaling and cellular processes > G protein-coupled receptors
* G protein-coupled receptors > Rhodopsin family > Lipid > Free fatty acid

The ortholog described above: G protein-coupled receptor 84
KEGG ortholog K08421
Symbol: GPR84

## Genes in model organisms
* Homo sapiens (human): GPR84
* Mus musculus (house mouse): Gpr84
* Rattus norvegicus (rat): Gpr84
* Danio rerio (zebrafish): gpr84

## References
* Yousefi S et al. Cloning and expression analysis of a novel G-protein-coupled receptor selectively expressed on granulocytes. J Leukoc Biol 69:1045-52 (2001) doi:10.1189/jlb.69.6.1045
* Suzuki M et al. Medium-chain fatty acid-sensing receptor, GPR84, is a proinflammatory receptor. J Biol Chem 288:10684-91 (2013) doi:10.1074/jbc.M112.420042
